Relations of Homo sapiens ADH7 in KEGG, through Pathway Commons
These relations were computed from reaction records, so a cited paper may support only one of the underlying steps.

ADH7 catalyses a step that follows the step catalysed by DERA; LDHD.
ADH7 catalyses a step that precedes the step catalysed by DERA; LDHD.